bis(tri-n-butyltin)oxide
Equus caballus, Comparative Toxicogenomics Database, MeSH C005961

Interactions in context:
- bisphenol A promotes the reaction [bis(tri-n-butyltin)oxide results in decreased activity of CYP19A1 protein] (PMID 17599374)
- bis(tri-n-butyltin)oxide promotes the reaction [bisphenol A results in decreased activity of CYP19A1 protein] (PMID 17599374)
- bis(tri-n-butyltin)oxide promotes the reaction [Chlordecone results in decreased activity of CYP19A1 protein] (PMID 17599374)
- bis(tri-n-butyltin)oxide promotes the reaction [nonylphenol results in decreased activity of CYP19A1 protein] (PMID 17599374)
- Chlordecone promotes the reaction [bis(tri-n-butyltin)oxide results in decreased activity of CYP19A1 protein] (PMID 17599374)
- nonylphenol promotes the reaction [bis(tri-n-butyltin)oxide results in decreased activity of CYP19A1 protein] (PMID 17599374)
